A lipid-related gene of Macaca mulatta (LIPID MAPS Proteome Database).

Similarity: Belongs to the aldehyde dehydrogenase family.
KEGG pathways: Arginine and proline metabolism; Ascorbate and aldarate metabolism; Fatty acid degradation; GABA biosynthesis, eukaryotes, putrescine => GABA; Glycerolipid metabolism; Glycolysis / Gluconeogenesis; Histidine metabolism; Lysine degradation; Metabolic pathways; Pentose and glucuronate interconversions; Pyruvate metabolism; Tryptophan metabolism; Valine, leucine and isoleucine degradation; beta-Alanine metabolism
GO function: aldehyde dehydrogenase [NAD(P)+] activity (IEA); long-chain-alcohol oxidase activity (IEA); long-chain-aldehyde dehydrogenase activity (IEA); medium-chain-aldehyde dehydrogenase activity (IEA)
GO process: cellular aldehyde metabolic process (IEA); central nervous system development (IEA); epidermis development (IEA); peripheral nervous system development (IEA); phytol metabolic process (IEA); sesquiterpenoid metabolic process (IEA)
GO component: endoplasmic reticulum (IEA); extracellular vesicular exosome (IEA); mitochondrial inner membrane (IEA); peroxisome (IEA)
Domains: Aldehyde dehydrogenase N-terminal domain; Aldehyde dehydrogenase NAD(P)-dependent; Aldehyde dehydrogenase domain; Aldehyde dehydrogenase, C-terminal; Aldehyde dehydrogenase, cysteine active site; Aldehyde dehydrogenase, glutamic acid active site; Aldehyde/histidinol dehydrogenase

Name of this entry: ALDH3A2, aldehyde dehydrogenase 3 family, member A2 (Macaca mulatta).